Organism: Pseudomonas putida (strain ATCC 47054 / DSM 6125 / CFBP 8728 / NCIMB 11950 / KT2440)

Sub-pathway: L-histidine from 5-phospho-alpha-D-ribose 1-diphosphate
Step 1 of 9: ATP phosphoribosyltransferase, gene hisG (PP_0965), UniProt Q88P87, EC 2.4.2.17
  1-(5-phospho-beta-D-ribosyl)-ATP + diphosphate = 5-phospho-alpha-D-ribose 1-diphosphate + ATP [RHEA:18473]
  Location: Cytoplasm
  Function: Catalyzes the condensation of ATP and 5-phosphoribose 1-diphosphate to form N'-(5'-phosphoribosyl)-ATP (PR-ATP). Has a crucial role in the pathway because the rate of histidine biosynthesis seems to be controlled primarily by regulation of HisG enzymatic activity.
  Evidence for the pathway: by sequence model
Step 1 of 9: ATP phosphoribosyltransferase regulatory subunit, gene hisZ (PP_4890), UniProt Q88DD7
  Location: Cytoplasm
  Function: Required for the first step of histidine biosynthesis. May allow the feedback regulation of ATP phosphoribosyltransferase activity by histidine.
  Evidence for the pathway: by sequence model
Step 2 of 9: Phosphoribosyl-ATP pyrophosphatase, gene hisE (PP_5015), UniProt Q88D14, EC 3.6.1.31
  1-(5-phospho-beta-D-ribosyl)-ATP + H2O = 1-(5-phospho-beta-D-ribosyl)-5'-AMP + diphosphate + H(+) [RHEA:22828]
  Location: Cytoplasm
  Evidence for the pathway: by sequence model
Step 3 of 9: Phosphoribosyl-AMP cyclohydrolase, gene hisI (PP_5014), UniProt Q88D15, EC 3.5.4.19
  1-(5-phospho-beta-D-ribosyl)-5'-AMP + H2O = 1-(5-phospho-beta-D-ribosyl)-5-[(5-phospho-beta-D-ribosylamino)methylideneamino]imidazole-4-carboxamide [RHEA:20049]
  Cofactors: Mg(2+), Zn(2+)
  Location: Cytoplasm
  Evidence for the pathway: by sequence model
Step 4 of 9: 1-(5-phosphoribosyl)-5-[(5-phosphoribosylamino)methylideneamino] imidazole-4-carboxamide isomerase, gene hisA (PP_0292), UniProt Q88R42, EC 5.3.1.16
  1-(5-phospho-beta-D-ribosyl)-5-[(5-phospho-beta-D-ribosylamino)methylideneamino]imidazole-4-carboxamide = 5-[(5-phospho-1-deoxy-D-ribulos-1-ylimino)methylamino]-1-(5-phospho-beta-D-ribosyl)imidazole-4-carboxamide [RHEA:15469]
  Location: Cytoplasm
  Evidence for the pathway: by sequence model
Step 5 of 9: Imidazole glycerol phosphate synthase subunit HisF, gene hisF (PP_0293), UniProt Q88R41, EC 4.3.2.10
  5-[(5-phospho-1-deoxy-D-ribulos-1-ylimino)methylamino]-1-(5-phospho-beta-D-ribosyl)imidazole-4-carboxamide + L-glutamine = D-erythro-1-(imidazol-4-yl)glycerol 3-phosphate + 5-amino-1-(5-phospho-beta-D-ribosyl)imidazole-4-carboxamide + L-glutamate + H(+) [RHEA:24793]
  Location: Cytoplasm
  Evidence for the pathway: by sequence model
Step 5 of 9: Imidazole glycerol phosphate synthase subunit HisH, gene hisH (PP_0290), UniProt Q88R44, EC 4.3.2.10, 3.5.1.2
  5-[(5-phospho-1-deoxy-D-ribulos-1-ylimino)methylamino]-1-(5-phospho-beta-D-ribosyl)imidazole-4-carboxamide + L-glutamine = D-erythro-1-(imidazol-4-yl)glycerol 3-phosphate + 5-amino-1-(5-phospho-beta-D-ribosyl)imidazole-4-carboxamide + L-glutamate + H(+) [RHEA:24793]
  L-glutamine + H2O = L-glutamate + NH4(+) [RHEA:15889]
  Location: Cytoplasm
  Evidence for the pathway: by sequence model
Step 6 of 9: Imidazoleglycerol-phosphate dehydratase, gene hisB (PP_0289), UniProt Q88R45, EC 4.2.1.19
  D-erythro-1-(imidazol-4-yl)glycerol 3-phosphate = 3-(imidazol-4-yl)-2-oxopropyl phosphate + H2O [RHEA:11040]
  Location: Cytoplasm
  Evidence for the pathway: by sequence model
Step 7 of 9: Histidinol-phosphate aminotransferase, gene hisC (PP_0967), UniProt Q88P86, EC 2.6.1.9
  L-histidinol phosphate + 2-oxoglutarate = 3-(imidazol-4-yl)-2-oxopropyl phosphate + L-glutamate [RHEA:23744]
  Cofactors: pyridoxal 5'-phosphate
  Evidence for the pathway: by sequence model
Step 9 of 9: Histidinol dehydrogenase, gene hisD (PP_0966), UniProt P59400, EC 1.1.1.23
  L-histidinol + 2 NAD(+) + H2O = L-histidine + 2 NADH + 3 H(+) [RHEA:20641]
  Cofactors: Zn(2+)
  Evidence for the pathway: by sequence model

Pathway: L-histidine biosynthesis (amino-acid biosynthesis) in Pseudomonas putida (strain ATCC 47054 / DSM 6125 / CFBP 8728 / NCIMB 11950 / KT2440).
